A KEGG ortholog group

## Functional classification
  KEGG Orthology (KO) > Not Included in Pathway or Brite > Unclassified: signaling and cellular processes > Cell growth

Name of this ortholog: stage II sporulation protein M
KEGG ortholog K06384
Symbol: spoIIM

## Genes in model organisms
  Bacillus subtilis subsp. subtilis 168: spoIIM

## Cross-references
  COG: COG1300

## References
  Smith K et al. Physical and functional characterization of the Bacillus subtilis spoIIM gene. J Bacteriol 175:3607-17 (1993) PMID:8501064
